UDP-D-galacturonate biosynthesis II (from D-galacturonate)

Organism: Arabidopsis thaliana
Source: AraCyc 15.0

Reactions in order:
1. aldehydo-D-galacturonate <=> D-galactopyranuronate (RXN-14753; spontaneous)
2. D-galactopyranuronate + ATP => H+ + α-D-galacturonate 1-phosphate + ADP (EC 2.7.1.44; GALACTURONOKINASE-RXN)
   enzyme: galacturonic acid-1-phosphate kinase, encoded by AT3G10700.1; Km ATP 195 µM, D-galacturonate 71 µM; evidence: experimental, PMID 19509290. Note: The apparent Vmax of the enzyme is 1 μM s^-1 μg-1 (D-galacturonate) and 0.5 μM s^-1 μg-1 (ATP). The kcat/Km values were 36 s^-1 mM^-1 (D-galacturonate) and 6.3 s^-1 mM^-1 (ATP) [PMID 19509290].
3. H+ + α-D-galacturonate 1-phosphate + UTP => UDP-α-D-galacturonate + diphosphate (RXN-3)
   enzyme: UDP-galacturonate pyrophosphorylase, encoded by AT5G52560.1; evidence: experimental, PMID 19509290

Genes (2): GalAK, USP

Identifier: PWY-4
Synonyms: UDP-D-galacturonate biosynthesis (salvage pathway)
Pathway class: UDP-sugar Biosynthesis
Linked pathways: UDP-α-D-galacturonate -> homogalacturonan biosynthesis
Evidence: experimental
References: PMID 14479162, 13752745, 14479161

Summary:
General Information:

Galacturonate (GalA) is a major sugar residue of plant pectic polysaccharides and a minor component of some plant arabinogalactan proteins (Darvill et al., 1980; Yates et al., 1996). GalA is also found in various cell-surface polysaccharides of different Gram negative bacteria (for review see [PMID 15563616]). The existence of GalA is not restricted to Gram-negative bacteria being present in the capsular polysaccharide of the Gram-positive human pathogen type-I Streptococcus pneumoniae, as well as in certain polysaccharides of the Cyanobacterium spp.. The synthesis of GalA-containing polymers requires UDP-α-D-galacturonate (UDP-GalA).

The formation of UDP-D-GalA occurs via two routes: a) a salvage pathway leading to the formation of UDP-D-GalA from free galacturonate (this pathway), and b) a de novo synthesis route involving the epimerisation of UDP-D-glucuronate by a UDP-D-glucuronate 4-epimerase (UDP-D-galacturonate biosynthesis I (from UDP-D-glucuronate)). 

In plants, the primary role of the sugar salvage pathways is presumed to be in the recycling of sugars derived from the turnover of macromolecules such as polysaccharides, galactolipids and proteoglycans, which have sugar components. 

Key Notes on the Enzymes:

The galacturonokinase and UDP-D-galacturonate pyrophosphorylase activities characterizing this pathway have been found in plants from extracts of Phaseolus aureus; unfortunately, further enzymatic characterization is not available at this time.
